Left side:
- N(6)-methyl-L-lysyl-[protein]: GENERIC:13053; reactive part N(6)-methyl-L-lysine residue (CHEBI:61929)
- 2-oxoglutarate [2-oxoglutarate(2−)]: CHEBI:16810; formula C5H4O5, charge -2; SMILES O=C([O-])CCC(=O)C(=O)[O-]
- O2 [dioxygen]: CHEBI:15379; formula O2, charge 0; SMILES O=O
Right side:
- L-lysyl-[protein]: GENERIC:9752; reactive part L-lysine residue (CHEBI:29969)
- formaldehyde: CHEBI:16842; formula CH2O, charge 0; SMILES C=O
- succinate [succinate(2−)]: CHEBI:30031; formula C4H4O4, charge -2; SMILES O=C([O-])CCC(=O)[O-]
- CO2 [carbon dioxide]: CHEBI:16526; formula CO2, charge 0; SMILES O=C=O
Reaction SMILES (left to right): *N[C@@H](CCCC[NH2+]C)C(*)=O.O=C([O-])CCC(=O)C(=O)[O-].O=O>>*N[C@@H](CCCC[NH3+])C(*)=O.[H]C([H])=O.O=C([O-])CCC(=O)[O-].O=C=O
Status: approved, chemically balanced.

Enzymes curated in Swiss-Prot (8 proteins, 6 organisms):
- Homo sapiens (Human): RIOX1, Ribosomal oxygenase 1 (Q9H6W3; physiological direction left-to-right; experimental; PMID:35210392); ALKBH4, Alpha-ketoglutarate-dependent dioxygenase alkB homolog 4 (Q9NXW9; physiological direction left-to-right; experimental; PMID:23673617)
- Mus musculus (Mouse): Alkbh4, Alpha-ketoglutarate-dependent dioxygenase alkB homolog 4 (Q9D8F1; physiological direction left-to-right; by similarity); Riox1, Ribosomal oxygenase 1 (Q9JJF3; physiological direction left-to-right; experimental; PMID:35210392)
- Bos taurus (Bovine): RIOX1, Ribosomal oxygenase 1 (A5PK74; physiological direction left-to-right; by similarity)
- Danio rerio (Zebrafish) (Brachydanio rerio): riox1, Ribosomal oxygenase 1 (A3KP59; physiological direction left-to-right; by similarity)
- Gallus gallus (Chicken): RIOX1, Ribosomal oxygenase 1 (Q5ZMM1; physiological direction left-to-right; by similarity)
- Rattus norvegicus (Rat): Riox1, Ribosomal oxygenase 1 (D3ZU57; physiological direction left-to-right; by similarity)

Literature: PMID:23673617

These participants make up RHEA:60924: N(6)-methyl-L-lysyl-[protein] + 2-oxoglutarate + O2 = L-lysyl-[protein] + formaldehyde + succinate + CO2
Cross-references: MetaCyc RXN-8661; KEGG R09511
General form of 3 reaction(s):
- N(6)-methyl-L-lysyl(36)-[histone H3] + 2-oxoglutarate + O2 = L-lysyl(36)-[histone H3] + formaldehyde + succinate + CO2 (RHEA:10784)
- N(6)-methyl-L-lysyl(9)-[histone H3] + 2-oxoglutarate + O2 = L-lysyl(9)-[histone H3] + formaldehyde + succinate + CO2 (RHEA:60196)
- N(6)-methyl-L-lysyl(4)-[histone H3] + 2-oxoglutarate + O2 = L-lysyl(4)-[histone H3] + formaldehyde + succinate + CO2 (RHEA:60220)
